DUSP22 (dual specificity phosphatase 22)
Signalling relations curated in SPIKE. Organism: Homo sapiens.

Downstream: DUSP22 inhibits (-) JNK by dephosphorylation, acting on MAPK10 [Yuan 2009, PMID 18786561]